# endo-alpha-sialidase
EC 3.2.1.129
Class: Hydrolases > Glycosylases > Glycosidases, i.e. enzymes that hydrolyse O- and S-glycosyl compounds
Systematic name: polysialoside (2->8)-alpha-sialosylhydrolase
Also called: endo-N-acylneuraminidase; endoneuraminidase; endo-N-acetylneuraminidase; poly(alpha-2,8-sialosyl) endo-N-acetylneuraminidase; poly(alpha-2,8-sialoside) alpha-2,8-sialosylhydrolase; endosialidase; endo-N

Reaction
- Endohydrolysis of (2->8)-alpha-sialosyl linkages in oligo- or poly(sialic) acids

Comment
- Although the name endo-N-acetylneuraminidase has also been used for this enzyme, this is misleading since its activity is not restricted to acetylated substrates. An exo-alpha-sialidase activity is listed as EC 3.2.1.18 exo-alpha-sialidase. See also EC 4.2.2.15 anhydrosialidase.

Orthologs
- endo-alpha-sialidase (K28677)

History
- EC 3.2.1.129 created 1990, modified 1999

References
- Finne J and Makela PH. Cleavage of the polysialosyl units of brain glycoproteins by a bacteriophage endosialidase. Involvement of a long oligosaccharide segment in molecular interactions of polysialic acid. J Biol Chem 260:1265-70 (1985) PMID:3968060
- Hallenbeck PC et al. Purification and properties of a bacteriophage-induced endo-N-acetylneuraminidase specific for poly-alpha-2,8-sialosyl carbohydrate units. J Biol Chem 262:3553-61 (1987) PMID:3546309
- Kitajima K et al. Use of a bacteriophage-derived endo-N-acetylneuraminidase and an equine antipolysialyl antibody to characterize the polysialyl residues in salmonid fish egg polysialoglycoproteins. Substrate and immunospecificity studies. J Biol Chem 263:18269-76 (1988) PMID:3142874
- Kwiatkowski B et al. Endo-N-acetylneuraminidase associated with bacteriophage particles. J Virol 43:697-704 (1982) PMID:7109038
- Pelkonen S et al. Common cleavage pattern of polysialic acid by bacteriophage endosialidases of different properties and origins. J Virol 63:4409-16 (1989) PMID:2778882
- Tomlinson S and Taylor PW. Neuraminidase associated with coliphage E that specifically depolymerizes the Escherichia coli K1 capsular polysaccharide. J Virol 55:374-8 (1985) PMID:3894684
- Cabezas JA. Some questions and suggestions on the type references of the official nomenclature (IUB) for sialidase(s) and endosialidase. Biochem J 278 ( Pt 1):311-2 (1991) PMID:1883340
